MNXR200702: lipid II flippase

Reaction: PMF [side 1] + a lipid II [side 2] = PMF [side 2] + a lipid II [side 1]
Mass and charge balanced. Transport between compartments.
Compounds:
- PMF (MNXM01; mnx:PMF), H, charge 1, SMILES [H+]
- a lipid II (MNXM163519; metacycM:NAcMur-Peptide-NAcGlc-Undecaprenols), C94H152N8O26P2*, charge -3, SMILES [*]C([NH3+])CCC[C@H](NC(=O)CC[C@@H](NC(=O)[C@H](C)NC(=O)[C@@H](C)O[C@@H]1[C@@H](NC(C)=O)[C@@H](OP(=O)([O-])OP(=O)([O-])OC/C=C(/C)CC/C=C(/C)CC/C=C(/C)CC/C=C(/C)CC/C=C(/C)CC/C=C(/C)CC/C=C(/C)CC/C=C(/C)CC/C=C(\C)CC/C=C(\C)CCC=C(C)C)O[C@H](CO)[C@H]1O[C@@H]1O[C@H](CO)[C@@H](O)[C@H](O)[C@H]1NC(C)=O)C(=O)[O-])C(=O)N[C@H](C)C(=O)N[C@H](C)C(=O)[O-]
EC numbers: 7.5.99.b

The same reaction in each source database:
- MetaCyc TRANS-RXN-473 (lipid II flippase): a lipid II [inside] + H+ [outside] = a lipid II [outside] + H+ [inside]
